Pathway figure: piRNA biogenesis
Paper: To be or not to be a piRNA: genomic origin and processing of piRNAs. Adrien Le Thomas, et al. Genome Biol. 2014;15(1):204-204. PMC4053809, Figure 1
Text mining of the figure suggests these Drosophila melanogaster genes: piwi, aub, te, AGO3

Caption: piRNA biogenesis. Two pathways, primary piRNA biogenesis and the Ping-Pong cycle, have been implicated in generation of piRNAs in Drosophila germ cells, whereas only primary piRNA biogenesis operates in follicular cells. Long RNAs transcribed from piRNA cluster regions are exported from the nucleus to nuage granules, where many protein components involved in the piRNA pathway localize and where piRNA biogenesis is believed to occur. During primary piRNA biogenesis long piRNA precursors are cleaved by an endonuclease, possibly Zucchini, located in the outer membrane of mitochondria, generating the 5′ end of the future piRNA. The cleaved transcript is loaded into Piwi proteins (Piwi and Aub) and then trimmed from the 3′ end by an unidentified trimmer nuclease to its final length. In the Ping-Pong cycle, Aub loaded with piRNAs recognizes and cleaves complementary RNAs such as transposon (TE) mRNAs or transcripts derived from the opposite strand of the same piRNA cluster. This cleavage produces the 5′ end of a new piRNA that is loaded into Ago3 and in turn can induce cleavage of complementary RNA. This generates a new piRNA that is identical in sequence to the piRNA that initiated the cycle.
